Pathway figure: Metabolic Biomarker Panels of Response to Fusarium Head Blight Infection in Different Wheat Varieties
Paper: Metabolic Biomarker Panels of Response to Fusarium Head Blight Infection in Different Wheat Varieties. Miroslava Cuperlovic-Culf, et al. PLoS One. 2016;11(4):e0153642. PMC4839701, F6

Caption: Histograms indicate logarithms of concentration change at 48hpi (red) and 96hpi (blue) relative to the control for (in order): FL62R1, Muchmore, Stettler and Sumai3. In plot zero value (no change from control) is shown with the thick line. Positive values indicate concentration increased and negative concentration decrease relative to the control values. A. Metabolites involved in cell wall development. B. Phenylpropanoid Pathway (PhPrP) resulting in production of active phenolic phytochemical known as important factors in plant resistance to pathogens. C. Spermine biosynthesis pathway. Spermine has been hypothesized to act as an inducer of PR proteins and as a trigger for caspase-like activity (Crampton et al., 2009); D. gamma-Aminobutyric acid (GABA)–shunt block bypassing two steps in tricarboxylic acid (TCA) cycle and leading to production of GABA from glutamate; E. Amino acid metabolism; F. Biosynthesis of choline derivatives. More detail information including all metabolites involved in the shown processes is provided in . Hv acid—homovanillic acid; PhPrP—Phenylpropanoid Pathway; SAR—systemic acquired resistance; PPP—Pentose phosphate pathway.G6P –glucose 6-phosphate; 3PGA– 3-phosphoglyceric acid; PEP—phosphoenolpyruvic acid; G1P –glucose 1-phosphate; galactose1P –galactose 1-phosphate; glycerol-3P- glycerol 3-phosphate; hv acid—homovanilic acid.
